6-amino-N-cyclohexyl-N,3-dimethylthiazolo(3,2-a)benzimidazole-2-carboxamide
Rattus norvegicus, Comparative Toxicogenomics Database, MeSH C505455

6-amino-N-cyclohexyl-N,3-dimethylthiazolo(3,2-a)benzimidazole-2-carboxamide binds to protein:
- Grm1 (PMID 15976016)

6-amino-N-cyclohexyl-N,3-dimethylthiazolo(3,2-a)benzimidazole-2-carboxamide results in decreased activity of protein:
- Grm1 (PMID 19174448)

Interactions in context:
- 7-(hydroxyimino)cyclopropan(b)chromen-1a-carbxoylic acid ethyl ester inhibits the reaction [6-amino-N-cyclohexyl-N,3-dimethylthiazolo(3,2-a)benzimidazole-2-carboxamide binds to GRM1 protein] (PMID 15976016)
